Ligand: CDH5
Organism: Homo sapiens
Protein name: Cadherin-5

Receptors in cell-cell communication lists:
1. CDH5 (Cadherin-5): listed by CellChatDB v2, CellPhoneDB v5, NicheNet v1, NicheNet v2; CDH5 signalling; cell-cell contact; KEGG: hsa04514; Adhesion by Cadherin; adhesion-adhesion
2. ACVRL1 (Activin receptor type-1-like): listed by NicheNet v1; predicted
3. EGFR (Epidermal growth factor receptor): listed by NicheNet v1; predicted
4. EPHA2 (Ephrin type-A receptor 2): listed by NicheNet v1; predicted
5. F2RL2 (Proteinase-activated receptor 3): listed by NicheNet v1; predicted
6. KDR (Vascular endothelial growth factor receptor 2): listed by NicheNet v1; predicted
7. P2RX4 (P2X purinoceptor 4): listed by NicheNet v1; predicted
8. P2RX6 (P2X purinoceptor 6): listed by NicheNet v1; predicted
9. PTPRB (Receptor-type tyrosine-protein phosphatase beta): listed by NicheNet v1; predicted
10. TGFBR1 (TGF-beta receptor type-1): listed by NicheNet v1; predicted
11. TGFBR2 (TGF-beta receptor type-2): listed by NicheNet v1; predicted